Complex: DCTN1-OSBPL1A-RAB7A-RILP complex
Species: Homo sapiens
Database: CORUM
Description: Under low cholesterol condi­tions, ORP1L conformation induces the formation of endo­plasmic reticulum (ER)–late endosome (LE) membrane contact sites. At these sites, the ER protein VAMP can interact in trans with the Rab7–RILP complex to remove DCTN1 and associated motors. LEs then move to the microtubule plus end.
Synonyms: p150Glued-ORP1L-RAB7-RILP complex
Functions: late endosome; intracellular membrane-bounded organelle
Disease: Under high cholesterol conditions, as in Niemann Pick type C disease, this process (LEs moves to the microtubule plus end) is prevented, and LEs ac­cumulate at the microtubule minus end as the result of dynein motor activity.
Cell line: in vitro
Purification: coimmunoprecipitation
Reference: PMID 19564404

Subunits (4):
- DCTN1 (dynactin subunit 1): Dynactin subunit 1
- OSBPL1A (oxysterol binding protein like 1A): Oxysterol-binding protein-related protein 1
- RAB7A (RAB7A, member RAS oncogene family): Ras-related protein Rab-7a
- RILP (Rab interacting lysosomal protein): Rab-interacting lysosomal protein
